Glycolysis in Synechococcus sp. (strain CC9605)

Class: Carbohydrate degradation

Sub-pathway: D-glyceraldehyde 3-phosphate and glycerone phosphate from D-glucose
Step 2 of 4: Glucose-6-phosphate isomerase, gene pgi (Syncc9605_1381), UniProt Q3AJU7, EC 5.3.1.9
  alpha-D-glucose 6-phosphate = beta-D-fructose 6-phosphate [RHEA:11816]
  Location: Cytoplasm
  Evidence for the pathway: by sequence model

Sub-pathway: pyruvate from D-glyceraldehyde 3-phosphate
Step 2 of 5: Phosphoglycerate kinase, gene pgk (Syncc9605_2459), UniProt Q3AGU1, EC 2.7.2.3
  (2R)-3-phosphoglycerate + ATP = (2R)-3-phospho-glyceroyl phosphate + ADP [RHEA:14801]
  Location: Cytoplasm
  Evidence for the pathway: by sequence model
Step 4 of 5: Enolase, gene eno (Syncc9605_2476), UniProt Q3AGS4, EC 4.2.1.11
  (2R)-2-phosphoglycerate = phosphoenolpyruvate + H2O [RHEA:10164]
  Cofactors: Mg(2+)
  Location: Cytoplasm. Secreted. Cell surface
  Function: Catalyzes the reversible conversion of 2-phosphoglycerate (2-PG) into phosphoenolpyruvate (PEP). It is essential for the degradation of carbohydrates via glycolysis.
  Evidence for the pathway: by sequence model
